MNXR189481: Phenethylamine:(acceptor) oxidoreductase (deaminating)

Reaction: AH2 (MNXM1102421) + 2-phenylacetaldehyde (MNXM473) + NH4(+) (MNXM729302) = A (MNXM35) + 2-phenylethylamine (MNXM660) + H2O (WATER)
Not balanced or not checked.
Compounds:
- AH2 (MNXM1102421; seedM:cpd11610)
- 2-phenylacetaldehyde (MNXM473; chebi:16424), C8H8O, charge 0, SMILES O=CCC1=CC=CC=C1
- NH4(+) (MNXM729302; chebi:28938), H4N, charge 1, SMILES [H][N+]([H])([H])[H]
- A (MNXM35; chebi:13193), H4*, charge 0, SMILES [H][*]([H])([H])[H]
- 2-phenylethylamine (MNXM660; chebi:225237), C8H12N, charge 1, SMILES [NH3+]CCC1=CC=CC=C1
- H2O (WATER; mnx:WATER), H2O, charge 0, SMILES [H]O[H]
EC numbers: 1.4.9.2 (aralkylamine dehydrogenase (azurin)); 1.4.99.4 (Transferred entry: 1.4.9.2)

The same reaction in each source database:
- ModelSEED rxn06189 (Phenethylamine:(acceptor) oxidoreductase (deaminating); R02612): H2O + Phenethylamine + A = NH3 + alpha-Tolualdehyde + AH2
